EC 2.1.3.2: aspartate carbamoyltransferase (part 2 of 2)

Reaction catalysed:
- carbamoyl phosphate + L-aspartate = N-carbamoyl-L-aspartate + phosphate + H(+)
Other names: aspartate transcarbamylase; ATCase; carbamoylaspartotranskinase
Class: Transferases (EC 2.-.-.-) > Transferring one-carbon groups (EC 2.1.-.-) > Carboxy- and carbamoyltransferases (EC 2.1.3.-)
Rhea reactions: carbamoyl phosphate + L-aspartate = N-carbamoyl-L-aspartate + phosphate + H(+) (RHEA:20013)
Cofactors recorded on its proteins: Mg(2+) (11), Mn(2+) (11), Zn(2+) (7)
Pathways recorded on its proteins:
- Pyrimidine metabolism; UMP biosynthesis via de novo pathway; (S)-dihydroorotate from bicarbonate (734)

- Metallosphaera sedula (strain ATCC 51363 / DSM 5348 / JCM 9185 / NBRC 15509 / TH2): pyrB (A4YI52)
- Methanobrevibacter smithii (strain ATCC 35061 / DSM 861 / OCM 144 / PS): pyrB (A5UMP0)
- Methanocaldococcus jannaschii (strain ATCC 43067 / DSM 2661 / JAL-1 / JCM 10045 / NBRC 100440) (Methanococcus jannaschii): pyrB (Q58976)
- Methanocella arvoryzae (strain DSM 22066 / NBRC 105507 / MRE50): pyrB (Q0W5I2)
- Methanococcoides burtonii (strain DSM 6242 / NBRC 107633 / OCM 468 / ACE-M): pyrB (Q12ZP0)
- Methanococcus aeolicus (strain ATCC BAA-1280 / DSM 17508 / OCM 812 / Nankai-3): pyrB (A6UWP3)
- Methanococcus maripaludis (strain C5 / ATCC BAA-1333): pyrB (A4G0R3)
- Methanococcus maripaludis (strain C6 / ATCC BAA-1332): pyrB (A9A906)
- Methanococcus maripaludis (strain C7 / ATCC BAA-1331): pyrB (A6VHS2)
- Methanococcus maripaludis (strain DSM 14266 / JCM 13030 / NBRC 101832 / S2 / LL): pyrB (Q6LWQ0)
- Methanococcus vannielii (strain ATCC 35089 / DSM 1224 / JCM 13029 / OCM 148 / SB): pyrB (A6UQU0)
- Methanocorpusculum labreanum (strain ATCC 43576 / DSM 4855 / Z): pyrB (A2SRK7)
- Methanoculleus marisnigri (strain ATCC 35101 / DSM 1498 / JR1): pyrB (A3CW66)
- Methanopyrus kandleri (strain AV19 / DSM 6324 / JCM 9639 / NBRC 100938): pyrB (Q8TVB2)
- Methanosarcina acetivorans (strain ATCC 35395 / DSM 2834 / JCM 12185 / C2A): pyrB (Q8THL2)
- Methanosarcina barkeri (strain Fusaro / DSM 804): pyrB (Q46DA6)
- Methanosarcina mazei (strain ATCC BAA-159 / DSM 3647 / Goe1 / Go1 / JCM 11833 / OCM 88) (Methanosarcina frisia): pyrB (Q8PXK5)
- Methanosphaera stadtmanae (strain ATCC 43021 / DSM 3091 / JCM 11832 / MCB-3): pyrB (Q2NIC0)
- Methanosphaerula palustris (strain ATCC BAA-1556 / DSM 19958 / E1-9c): pyrB (B8GF03)
- Methanospirillum hungatei JF-1 (strain ATCC 27890 / DSM 864 / NBRC 100397 / JF-1): pyrB (Q2FN12)
- Methanothermobacter thermautotrophicus (strain ATCC 29096 / DSM 1053 / JCM 10044 / NBRC 100330 / Delta H) (Methanobacterium thermoautotrophicum): pyrB (O27464)
- Methanothrix thermoacetophila (strain DSM 6194 / JCM 14653 / NBRC 101360 / PT) (Methanosaeta thermophila): pyrB (A0B8L1)
- Methylibium petroleiphilum (strain ATCC BAA-1232 / LMG 22953 / PM1): pyrB (A2SDN1)
- Methylobacillus flagellatus (strain ATCC 51484 / DSM 6875 / VKM B-1610 / KT): pyrB (Q1GZG8)
- Methylococcus capsulatus (strain ATCC 33009 / NCIMB 11132 / Bath): pyrB (Q605F1)
- Methylorubrum extorquens (strain CM4 / NCIMB 13688) (Methylobacterium extorquens): pyrB (B7KW98)
- Methylorubrum extorquens (strain PA1) (Methylobacterium extorquens): pyrB (A9W737)
- Methylorubrum populi (strain ATCC BAA-705 / NCIMB 13946 / BJ001) (Methylobacterium populi): pyrB (B1ZLL0)
- Micrococcus luteus (strain ATCC 4698 / DSM 20030 / JCM 1464 / CCM 169 / CCUG 5858 / IAM 1056 / NBRC 3333 / NCIMB 9278 / NCTC 2665 / VKM Ac-2230) (Micrococcus lysodeikticus): pyrB (C5CCF5)
- Microcystis aeruginosa (strain NIES-843 / IAM M-2473): pyrB (B0JR45)
- Moorella thermoacetica (strain ATCC 39073 / JCM 9320): pyrB (Q2RK43)
- Mus musculus (Mouse): Cad (B2RQC6)
- Mycobacterium avium (strain 104): pyrB (A0QI37)
- Mycobacterium bovis (strain ATCC BAA-935 / AF2122/97): pyrB (P65614)
- Mycobacterium bovis (strain BCG / Pasteur 1173P2): pyrB (A1KIG9)
- Mycobacterium bovis (strain BCG / Tokyo 172 / ATCC 35737 / TMC 1019): pyrB (C1AN25)
- Mycobacterium leprae (strain Br4923): pyrB (B8ZUL1)
- Mycobacterium leprae (strain TN): pyrB (Q9CCR5)
- Mycobacterium marinum (strain ATCC BAA-535 / M): pyrB (B2HNE6)
- Mycobacterium sp. (strain JLS): pyrB (A3PZ61)
- Mycobacterium sp. (strain KMS): pyrB (A1UFK0)
- Mycobacterium sp. (strain MCS): pyrB (Q1B9G3)
- Mycobacterium tuberculosis (strain ATCC 25177 / H37Ra): pyrB (A5U282)
- Mycobacterium tuberculosis (strain ATCC 25618 / H37Rv): pyrB (P9WIT7)
- Mycobacterium tuberculosis (strain CDC 1551 / Oshkosh): pyrB (P9WIT6)
- Mycobacterium ulcerans (strain Agy99): pyrB (A0PPI8)
- Mycobacteroides abscessus (strain ATCC 19977 / DSM 44196 / CCUG 20993 / CIP 104536 / JCM 13569 / NCTC 13031 / TMC 1543 / L948) (Mycobacterium abscessus): pyrB (B1MCD9)
- Mycolicibacterium gilvum (strain PYR-GCK) (Mycobacterium gilvum (strain PYR-GCK)): pyrB (A4TBY0)
- Mycolicibacterium paratuberculosis (strain ATCC BAA-968 / K-10) (Mycobacterium paratuberculosis): pyrB (Q741H5)
- Mycolicibacterium smegmatis (strain ATCC 700084 / mc(2)155) (Mycobacterium smegmatis): pyrB (A0QWS1)
- Mycolicibacterium vanbaalenii (strain DSM 7251 / JCM 13017 / BCRC 16820 / KCTC 9966 / NRRL B-24157 / PYR-1) (Mycobacterium vanbaalenii): pyrB (A1T8G7)
- Myxococcus xanthus (strain DK1622): pyrB (Q1D6L9)
- Natranaerobius thermophilus (strain ATCC BAA-1301 / DSM 18059 / JW/NM-WN-LF): pyrB (B2A2U7)
- Natronomonas pharaonis (strain ATCC 35678 / DSM 2160 / CIP 103997 / JCM 8858 / NBRC 14720 / NCIMB 2260 / Gabara) (Halobacterium pharaonis): pyrB (Q3IPU8)
- Neisseria gonorrhoeae (strain ATCC 700825 / FA 1090): pyrB (Q5F5P0)
- Neisseria gonorrhoeae (strain NCCP11945): pyrB (B4RPW7)
- Neisseria meningitidis serogroup A / serotype 4A (strain DSM 15465 / Z2491): pyrB (P65615)
- Neisseria meningitidis serogroup B (strain ATCC BAA-335 / MC58): pyrB (P65616)
- Neisseria meningitidis serogroup C (strain 053442): pyrB (A9M469)
- Neisseria meningitidis serogroup C / serotype 2a (strain ATCC 700532 / DSM 15464 / FAM18): pyrB (A1KRE1)
- Neurospora crassa (strain ATCC 24698 / 74-OR23-1A / CBS 708.71 / DSM 1257 / FGSC 987): pyr-3 (Q7S8A6)
- Nitratidesulfovibrio vulgaris (strain ATCC 29579 / DSM 644 / CCUG 34227 / NCIMB 8303 / VKM B-1760 / Hildenborough) (Desulfovibrio vulgaris): pyrB (Q727F4)
- Nitratidesulfovibrio vulgaris (strain DP4) (Desulfovibrio vulgaris): pyrB (A1VAM1)
- Nitratidesulfovibrio vulgaris (strain DSM 19637 / Miyazaki F) (Desulfovibrio vulgaris): pyrB (B8DRT6)
- Nitratiruptor sp. (strain SB155-2): pyrB (A6Q1Y1)
- Nitrobacter hamburgensis (strain DSM 10229 / NCIMB 13809 / X14): pyrB (Q1QL23)
- Nitrobacter winogradskyi (strain ATCC 25391 / DSM 10237 / CIP 104748 / NCIMB 11846 / Nb-255): pyrB (Q3SR25)
- Nitrosococcus oceani (strain ATCC 19707 / BCRC 17464 / JCM 30415 / NCIMB 11848 / C-107): pyrB (Q3JE55)
- Nitrosomonas europaea (strain ATCC 19718 / CIP 103999 / KCTC 2705 / NBRC 14298): pyrB (Q82U44)
- Nitrosomonas eutropha (strain DSM 101675 / C91 / Nm57): pyrB (Q0AIU3)
- Nitrosopumilus maritimus (strain SCM1): pyrB (A9A2Q5)
- Nitrosospira multiformis (strain ATCC 25196 / NCIMB 11849 / C 71): pyrB (Q2Y651)
- Nocardia farcinica (strain IFM 10152): pyrB (Q5YTM0)
- Nocardioides sp. (strain ATCC BAA-499 / JS614): pyrB (A1SJE8)
- Nostoc sp. (strain PCC 7120 / SAG 25.82 / UTEX 2576): pyrB (Q8YWD2)
- Novosphingobium aromaticivorans (strain ATCC 700278 / DSM 12444 / CCUG 56034 / CIP 105152 / NBRC 16084 / F199): pyrB (Q2G3S7)
- Oceanobacillus iheyensis (strain DSM 14371 / CIP 107618 / JCM 11309 / KCTC 3954 / HTE831): pyrB (Q8ER38)
- Oenococcus oeni (strain ATCC BAA-331 / PSU-1): pyrB (Q04H32)
- Oleidesulfovibrio alaskensis (strain ATCC BAA-1058 / DSM 17464 / G20) (Desulfovibrio alaskensis): pyrB (Q30X38)
- Opitutus terrae (strain DSM 11246 / JCM 15787 / PB90-1): pyrB (B1ZT05)
- Oryza sativa subsp. japonica (Rice): PYRB (Q9LD61)
- Paenarthrobacter aurescens (strain TC1): pyrB (A1R6Z7)
- Parabacteroides distasonis (strain ATCC 8503 / DSM 20701 / CIP 104284 / JCM 5825 / NCTC 11152): pyrB (A6LA97)
- Paraburkholderia phytofirmans (strain DSM 17436 / LMG 22146 / PsJN) (Burkholderia phytofirmans): pyrB (B2T0I7)
- Paraburkholderia xenovorans (strain LB400): pyrB (Q144P9)
- Paracidovorax citrulli (strain AAC00-1) (Acidovorax citrulli): pyrB (A1TKM0)
- Paracoccus denitrificans (strain Pd 1222): pyrB (A1B548)
- Parafrankia sp. (strain EAN1pec): pyrB (A8LE09)
- Paramagnetospirillum magneticum (strain ATCC 700264 / AMB-1) (Magnetospirillum magneticum): pyrB (Q2W156)
- Parasynechococcus marenigrum (strain WH8102): pyrB (Q7U9G2)
- Parvibaculum lavamentivorans (strain DS-1 / DSM 13023 / NCIMB 13966): pyrB (A7HX10)
- Pectobacterium atrosepticum (strain SCRI 1043 / ATCC BAA-672) (Erwinia carotovora subsp. atroseptica): pyrB (Q6DA73)
- Pectobacterium carotovorum subsp. carotovorum (strain PC1): pyrB (C6DJL3)
- Pediococcus pentosaceus (strain ATCC 25745 / CCUG 21536 / LMG 10740 / 183-1w): pyrB (Q03HB3)
- Pelagibacter ubique (strain HTCC1062): pyrB (Q4FLQ4)
- Pelobacter propionicus (strain DSM 2379 / NBRC 103807 / OttBd1): pyrB (A1AS13)
- Pelodictyon phaeoclathratiforme (strain DSM 5477 / BU-1): pyrB (B4SCQ7)
- Pelotomaculum thermopropionicum (strain DSM 13744 / JCM 10971 / SI): pyrB (A5D1A5)
- Phocaeicola vulgatus (strain ATCC 8482 / DSM 1447 / JCM 5826 / CCUG 4940 / NBRC 14291 / NCTC 11154) (Bacteroides vulgatus): pyrB (A6L5J9)
- Photobacterium profundum (strain SS9): pyrB (Q6LUX0)
- Photorhabdus laumondii subsp. laumondii (strain DSM 15139 / CIP 105565 / TT01) (Photorhabdus luminescens subsp. laumondii): pyrB (Q7MZ16)
- Picrophilus torridus (strain ATCC 700027 / DSM 9790 / JCM 10055 / NBRC 100828 / KAW 2/3): pyrB (Q6L0F2)
- Pisum sativum (Garden pea) (Lathyrus oleraceus): PYRB1 (Q43086), PYRB2 (Q43087), PYRB3 (Q43064)
- Polaromonas naphthalenivorans (strain CJ2): pyrB (A1VSL4)
- Polaromonas sp. (strain JS666 / ATCC BAA-500): pyrB (Q12EE6)
- Polynucleobacter asymbioticus (strain DSM 18221 / CIP 109841 / QLW-P1DMWA-1) (Polynucleobacter necessarius subsp. asymbioticus): pyrB (A4SVF3)
- Porphyromonas gingivalis (strain ATCC BAA-308 / W83): pyrB (Q7MX58)
- Prochlorococcus marinus (strain AS9601): pyrB (A2BP31)
- Prochlorococcus marinus (strain MIT 9211): pyrB (A9BDK0)
- Prochlorococcus marinus (strain MIT 9215): pyrB (A8G2P1)
- Prochlorococcus marinus (strain MIT 9301): pyrB (A3PAV3)
- Prochlorococcus marinus (strain MIT 9303): pyrB (A2CCB6)
- Prochlorococcus marinus (strain MIT 9312): pyrB (Q31CU8)
- Prochlorococcus marinus (strain MIT 9313): pyrB (Q7V4X7)
- Prochlorococcus marinus (strain MIT 9515): pyrB (A2BUL3)
- Prochlorococcus marinus (strain NATL1A): pyrB (A2C066)
- Prochlorococcus marinus (strain NATL2A): pyrB (Q46HE0)
- Prochlorococcus marinus (strain SARG / CCMP1375 / SS120): pyrB (Q7VDV6)
- Prochlorococcus marinus subsp. pastoris (strain CCMP1986 / NIES-2087 / MED4): pyrB (Q7V355)
- Prosthecochloris aestuarii (strain DSM 271 / SK 413): pyrB (B4S9J4)
- Proteus mirabilis (strain HI4320): pyrB (B4F2M2)
- Pseudarthrobacter chlorophenolicus (strain ATCC 700700 / DSM 12829 / CIP 107037 / JCM 12360 / KCTC 9906 / NCIMB 13794 / A6) (Arthrobacter chlorophenolicus): pyrB (B8H8U9)
- Pseudomonas aeruginosa (strain ATCC 15692 / DSM 22644 / CIP 104116 / JCM 14847 / LMG 12228 / 1C / PRS 101 / PAO1): pyrB (Q59653)
- Pseudomonas aeruginosa (strain LESB58): pyrB (B7V3Y9)
- Pseudomonas aeruginosa (strain UCBPP-PA14): pyrB (Q02U10)
- Pseudomonas entomophila (strain DSM 28517 / CCUG 61470 / CECT 7985 / L48): pyrB (Q1I3U2)
- Pseudomonas fluorescens (strain ATCC BAA-477 / NRRL B-23932 / Pf-5): pyrB (Q4K4E2)
- Pseudomonas fluorescens (strain Pf0-1): pyrB (Q3K5A3)
- Pseudomonas fluorescens (strain SBW25): pyrB (C3K3K2)
- Pseudomonas fluorescens biotype A: pyrB (P56585)
- Pseudomonas paraeruginosa (strain DSM 24068 / PA7) (Pseudomonas aeruginosa (strain PA7)): pyrB (A6UYL2)
- Pseudomonas putida (Arthrobacter siderocapsulatus): pyrB (Q59711)
- Pseudomonas putida (strain ATCC 47054 / DSM 6125 / CFBP 8728 / NCIMB 11950 / KT2440): pyrB (Q88D30)
- Pseudomonas putida (strain ATCC 700007 / DSM 6899 / JCM 31910 / BCRC 17059 / LMG 24140 / F1): pyrB (A5WA32)
- Pseudomonas putida (strain GB-1): pyrB (B0KM23)
- Pseudomonas putida (strain W619): pyrB (B1J355)
- Pseudomonas savastanoi pv. phaseolicola (strain 1448A / Race 6) (Pseudomonas syringae pv. phaseolicola (strain 1448A / Race 6)): pyrB (Q48P93)
- Pseudomonas syringae pv. syringae (strain B728a): pyrB (Q4ZZ70)
- Pseudomonas syringae pv. tomato (strain ATCC BAA-871 / DC3000): pyrB (Q87V99)
- Psychrobacter arcticus (strain DSM 17307 / VKM B-2377 / 273-4): pyrB (Q4FUA5)
- Psychrobacter cryohalolentis (strain ATCC BAA-1226 / DSM 17306 / VKM B-2378 / K5): pyrB (Q1QDD9)
- Psychrobacter sp. (strain PRwf-1): pyrB (A5WGK5)
- Psychrobacter sp. (strain TAD1): pyrB (Q934T0)
- Psychromonas ingrahamii (strain DSM 17664 / CCUG 51855 / 37): pyrB (A1SZR6)
- Pyrobaculum aerophilum (strain ATCC 51768 / DSM 7523 / JCM 9630 / CIP 104966 / NBRC 100827 / IM2): pyrB (Q8ZYH7)
- Pyrobaculum arsenaticum (strain DSM 13514 / JCM 11321 / PZ6): pyrB (A4WGX8)
- Pyrobaculum calidifontis (strain DSM 21063 / JCM 11548 / VA1): pyrB (A3MY52)
- Pyrobaculum islandicum (strain DSM 4184 / JCM 9189 / GEO3): pyrB (A1RTF7)
- Pyrobaculum neutrophilum (strain DSM 2338 / JCM 9278 / NBRC 100436 / V24Sta) (Thermoproteus neutrophilus): pyrB (B1Y9R0)
- Pyrococcus abyssi (strain GE5 / Orsay): pyrB (P77918)
- Pyrococcus furiosus (strain ATCC 43587 / DSM 3638 / JCM 8422 / Vc1): pyrB (Q8U373)
- Pyrococcus horikoshii (strain ATCC 700860 / DSM 12428 / JCM 9974 / NBRC 100139 / OT-3): pyrB (O58451)
- Ralstonia nicotianae (strain ATCC BAA-1114 / GMI1000) (Ralstonia solanacearum): pyrB (Q8Y1L2)
- Ralstonia pickettii (strain 12J): pyrB (B2U7B1)
- Renibacterium salmoninarum (strain ATCC 33209 / DSM 20767 / JCM 11484 / NBRC 15589 / NCIMB 2235): pyrB (A9WSB2)
- Rhizobium etli (strain ATCC 51251 / DSM 11541 / JCM 21823 / NBRC 15573 / CFN 42): pyrB (Q2K9P5)
- Rhizobium etli (strain CIAT 652): pyrB (B3PW37)
- Rhizobium johnstonii (strain DSM 114642 / LMG 32736 / 3841) (Rhizobium leguminosarum bv. viciae): pyrB (Q1MIH6)
- Rhizobium leguminosarum bv. trifolii (strain WSM2304): pyrB (B5ZYQ2)
- Rhizobium meliloti (strain 1021) (Ensifer meliloti) (Sinorhizobium meliloti): pyrB (Q92QL5)
- Rhizobium rhizogenes (strain K84 / ATCC BAA-868) (Agrobacterium radiobacter): pyrB (B9JDM0)
- Rhizorhabdus wittichii (strain DSM 6014 / CCUG 31198 / JCM 15750 / NBRC 105917 / EY 4224 / RW1) (Sphingomonas wittichii): pyrB (A5V3V4)
- Rhodococcus erythropolis (strain PR4 / NBRC 100887): pyrB (C0ZZC3)
- Rhodococcus jostii (strain RHA1): pyrB (Q0S0M4)
- Rhodococcus opacus (strain B4): pyrB (C1B4I7)
- Rhodopirellula baltica (strain DSM 10527 / NCIMB 13988 / SH1): pyrB (Q7UNR3)
- Rhodopseudomonas palustris (strain ATCC BAA-98 / CGA009): pyrB (Q6N565)
- Rhodopseudomonas palustris (strain BisA53): pyrB (Q07L79)
- Rhodopseudomonas palustris (strain BisB18): pyrB (Q215Y5)
- Rhodopseudomonas palustris (strain BisB5): pyrB (Q135I5)
- Rhodopseudomonas palustris (strain HaA2): pyrB (Q2IXD1)
- Rhodopseudomonas palustris (strain TIE-1): pyrB (B3Q9X4)
- Rhodospirillum centenum (strain ATCC 51521 / SW): pyrB (B6IN31)
- Rhodospirillum rubrum (strain ATCC 11170 / ATH 1.1.1 / DSM 467 / LMG 4362 / NCIMB 8255 / S1): pyrB (Q2RPG0)
- Roseiflexus castenholzii (strain DSM 13941 / HLO8): pyrB (A7NLW6)
- Roseiflexus sp. (strain RS-1): pyrB (A5UX78)
- Roseobacter denitrificans (strain ATCC 33942 / OCh 114) (Erythrobacter sp. (strain OCh 114)) (Roseobacter denitrificans): pyrB (Q163C5)
- Rubrobacter xylanophilus (strain DSM 9941 / JCM 11954 / NBRC 16129 / PRD-1): pyrB (Q1AVY6)
- Ruegeria pomeroyi (strain ATCC 700808 / DSM 15171 / DSS-3) (Silicibacter pomeroyi): pyrB (Q5LX75)
- Ruminiclostridium cellulolyticum (strain ATCC 35319 / DSM 5812 / JCM 6584 / H10) (Clostridium cellulolyticum): pyrB (B8I769)
- Ruthia magnifica subsp. Calyptogena magnifica: pyrB (A1AV91)
- Saccharolobus islandicus (strain L.S.2.15 / Lassen #1) (Sulfolobus islandicus): pyrB (C3MQG7)
- Saccharolobus islandicus (strain M.14.25 / Kamchatka #1) (Sulfolobus islandicus): pyrB (C3MW45)
- Saccharolobus islandicus (strain M.16.27) (Sulfolobus islandicus): pyrB (C3N688)
- Saccharolobus islandicus (strain M.16.4 / Kamchatka #3) (Sulfolobus islandicus): pyrB (C4KHQ2)
- Saccharolobus islandicus (strain Y.G.57.14 / Yellowstone #1) (Sulfolobus islandicus): pyrB (C3NEP5)
- Saccharolobus islandicus (strain Y.N.15.51 / Yellowstone #2) (Sulfolobus islandicus): pyrB (C3NGZ9)
- Saccharolobus solfataricus (strain ATCC 35092 / DSM 1617 / JCM 11322 / P2) (Sulfolobus solfataricus): pyrB (Q9UX08)
- Saccharomyces cerevisiae (strain ATCC 204508 / S288c) (Baker's yeast): URA2 (P07259)
- Saccharophagus degradans (strain 2-40 / ATCC 43961 / DSM 17024): pyrB (Q21I34)
- Saccharopolyspora erythraea (strain ATCC 11635 / DSM 40517 / JCM 4748 / NBRC 13426 / NCIMB 8594 / NRRL 2338): pyrB (A4FBG1)
- Salinibacter ruber (strain DSM 13855 / M31): pyrB (Q2S2X3)
- Salinispora arenicola (strain CNS-205): pyrB (A8LY14)
- Salinispora tropica (strain ATCC BAA-916 / DSM 44818 / JCM 13857 / NBRC 105044 / CNB-440): pyrB (A4X615)
- Salmonella agona (strain SL483): pyrB (B5F446)
- Salmonella arizonae (strain ATCC BAA-731 / CDC346-86 / RSK2980): pyrB (A9MEW2)
- Salmonella choleraesuis (strain SC-B67): pyrB (Q57GE1)
- Salmonella dublin (strain CT_02021853): pyrB (B5FSF3)
- Salmonella enteritidis PT4 (strain P125109): pyrB (B5R1I6)
- Salmonella gallinarum (strain 287/91 / NCTC 13346): pyrB (B5R9J9)
- Salmonella heidelberg (strain SL476): pyrB (B4TG41)
- Salmonella newport (strain SL254): pyrB (B4T3K6)
- Salmonella paratyphi A (strain AKU_12601): pyrB (B5BKQ9)
- Salmonella paratyphi A (strain ATCC 9150 / SARB42): pyrB (Q5PJB2)
- Salmonella paratyphi B (strain ATCC BAA-1250 / SPB7): pyrB (A9N659)
- Salmonella paratyphi C (strain RKS4594): pyrB (C0Q7B8)
- Salmonella schwarzengrund (strain CVM19633): pyrB (B4TT83)
- Salmonella typhi: pyrB (P0A1Z5)
- Salmonella typhimurium (strain LT2 / SGSC1412 / ATCC 700720): pyrB (P0A1Z4)
- Schizosaccharomyces pombe (strain 972 / ATCC 24843) (Fission yeast): ura1 (Q09794)
- Serratia marcescens: pyrB (P19910)
- Serratia proteamaculans (strain 568): pyrB (A8G961)
- Shewanella halifaxensis (strain HAW-EB4): pyrB1 (B0TSQ4), pyrB2 (B0TST3), pyrB3 (B0TPF3)
- Shigella boydii serotype 18 (strain CDC 3083-94 / BS512): pyrB (B2TYZ8)
- Shigella boydii serotype 4 (strain Sb227): pyrB (Q31TI1)
- Shigella dysenteriae serotype 1 (strain Sd197): pyrB (Q328U0)
- Shigella flexneri: pyrB (P0A789)
- Shigella flexneri serotype 5b (strain 8401): pyrB (Q0SXI6)
- Shigella sonnei (strain Ss046): pyrB (Q3YUA6)
- Shouchella clausii (strain KSM-K16) (Alkalihalobacillus clausii): pyrB (Q5WFI9)
- Sinorhizobium fredii (strain NBRC 101917 / NGR234): pyrB (C3MA97)
- Sinorhizobium medicae (strain WSM419) (Ensifer medicae): pyrB (A6U811)
- Sodalis glossinidius (strain morsitans): pyrB (Q2NR35)
- Solibacter usitatus (strain Ellin6076): pyrB (Q01V56)
- Sorangium cellulosum (strain So ce56) (Polyangium cellulosum (strain So ce56)): pyrB (A9GWW0)
- Sphingopyxis alaskensis (strain DSM 13593 / LMG 18877 / RB2256) (Sphingomonas alaskensis): pyrB (Q1GUN0)
- Squalus acanthias (Spiny dogfish): CAD (Q91437)
- Staphylococcus aureus (strain COL): pyrB (Q5HGN2)
- Staphylococcus aureus (strain JH1): pyrB (A6U119)
- Staphylococcus aureus (strain JH9): pyrB (A5IS85)
- Staphylococcus aureus (strain MRSA252): pyrB (Q6GHN5)
- Staphylococcus aureus (strain MSSA476): pyrB (Q6GA13)
- Staphylococcus aureus (strain MW2): pyrB (P65619)
- Staphylococcus aureus (strain Mu3 / ATCC 700698): pyrB (A7X1E9)
- Staphylococcus aureus (strain Mu50 / ATCC 700699): pyrB (P65617)
- Staphylococcus aureus (strain N315): pyrB (P65618)
- Staphylococcus aureus (strain NCTC 8325 / PS 47): pyrB (Q2FZ75)
- Staphylococcus aureus (strain Newman): pyrB (A6QGA1)
- Staphylococcus aureus (strain USA300 / TCH1516): pyrB (A8Z3N7)
- Staphylococcus aureus (strain USA300): pyrB (Q2FHN8)
- Staphylococcus carnosus (strain TM300): pyrB (B9DPM9)
- Staphylococcus epidermidis (strain ATCC 12228 / FDA PCI 1200): pyrB (Q8CPJ7)
- Staphylococcus epidermidis (strain ATCC 35984 / DSM 28319 / BCRC 17069 / CCUG 31568 / BM 3577 / RP62A): pyrB (Q5HPZ1)
- Staphylococcus haemolyticus (strain JCSC1435): pyrB (Q4L5Q2)
- Staphylococcus saprophyticus subsp. saprophyticus (strain ATCC 15305 / DSM 20229 / NCIMB 8711 / NCTC 7292 / S-41): pyrB (Q49WY1)
- Staphylothermus marinus (strain ATCC 43588 / DSM 3639 / JCM 9404 / F1): pyrB (A3DM48)
- Stenotrophomonas maltophilia (strain K279a): pyrB (B2FRV3)
- Stenotrophomonas maltophilia (strain R551-3): pyrB (B4SMH0)
- Streptococcus agalactiae serotype III (strain NEM316): pyrB (Q8E5F3)
- Streptococcus agalactiae serotype Ia (strain ATCC 27591 / A909 / CDC SS700): pyrB (Q3K148)
- Streptococcus agalactiae serotype V (strain ATCC BAA-611 / 2603 V/R): pyrB (Q8DZQ5)
- Streptococcus equi subsp. equi (strain 4047): pyrB (C0M758)
- Streptococcus equi subsp. zooepidemicus (strain H70): pyrB (C0ME83)
- Streptococcus equi subsp. zooepidemicus (strain MGCS10565): pyrB (B4U3B0)
- Streptococcus gordonii (strain Challis / ATCC 35105 / BCRC 15272 / CH1 / DL1 / V288): pyrB (A8AX88)
- Streptococcus mutans serotype c (strain ATCC 700610 / UA159): pyrB (Q8DUP5)
- Streptococcus pneumoniae (strain 70585): pyrB (C1C7Q5)
- Streptococcus pneumoniae (strain ATCC 700669 / Spain 23F-1): pyrB (B8ZJU1)
- Streptococcus pneumoniae (strain ATCC BAA-255 / R6): pyrB (Q8DPH9)
- Streptococcus pneumoniae (strain CGSP14): pyrB (B2IQ69)
- Streptococcus pneumoniae (strain Hungary19A-6): pyrB (B1IC67)
- Streptococcus pneumoniae (strain JJA): pyrB (C1CEN1)
- Streptococcus pneumoniae (strain P1031): pyrB (C1CL11)
- Streptococcus pneumoniae (strain Taiwan19F-14): pyrB (C1CR29)
- Streptococcus pneumoniae serotype 19F (strain G54): pyrB (B5E514)
- Streptococcus pneumoniae serotype 2 (strain D39 / NCTC 7466): pyrB (Q04K46)
- Streptococcus pneumoniae serotype 4 (strain ATCC BAA-334 / TIGR4): pyrB (Q97QE2)
- Streptococcus pyogenes serotype M1: pyrB (P65620)
- Streptococcus pyogenes serotype M12 (strain MGAS2096): pyrB (Q1JCE8)
- Streptococcus pyogenes serotype M12 (strain MGAS9429): pyrB (Q1JMC8)
- Streptococcus pyogenes serotype M18 (strain MGAS8232): pyrB (Q8P1G1)
- Streptococcus pyogenes serotype M2 (strain MGAS10270): pyrB (Q1JHH2)
- Streptococcus pyogenes serotype M28 (strain MGAS6180): pyrB (Q48U71)
- Streptococcus pyogenes serotype M3 (strain ATCC BAA-595 / MGAS315): pyrB (P0DC84)
- Streptococcus pyogenes serotype M3 (strain SSI-1): pyrB (P0DC85)
- Streptococcus pyogenes serotype M4 (strain MGAS10750): pyrB (Q1J794)
- Streptococcus pyogenes serotype M49 (strain NZ131): pyrB (B5XKW0)
- Streptococcus pyogenes serotype M5 (strain Manfredo): pyrB (A2RF62)
- Streptococcus pyogenes serotype M6 (strain ATCC BAA-946 / MGAS10394): pyrB (Q5XCR9)
- Streptococcus sanguinis (strain SK36): pyrB (A3CNI7)
- Streptococcus suis (strain 05ZYH33): pyrB (A4VUG7)
- Streptococcus suis (strain 98HAH33): pyrB (A4W0R0)
- Streptococcus thermophilus (strain ATCC BAA-250 / LMG 18311): pyrB (Q5M5F8)
- Streptococcus thermophilus (strain ATCC BAA-491 / LMD-9): pyrB (Q03LU0)
- Streptococcus thermophilus (strain CNRZ 1066): pyrB (Q5M0X1)
- Streptococcus uberis (strain ATCC BAA-854 / 0140J): pyrB (B9DU62)
- Streptomyces avermitilis (strain ATCC 31267 / DSM 46492 / JCM 5070 / NBRC 14893 / NCIMB 12804 / NRRL 8165 / MA-4680): pyrB (Q827R1)
- Streptomyces coelicolor (strain ATCC BAA-471 / A3(2) / M145): pyrB (Q9KXR2)
- Streptomyces griseus subsp. griseus (strain JCM 4626 / CBS 651.72 / NBRC 13350 / KCC S-0626 / ISP 5235): pyrB (B1W459)
- Stutzerimonas stutzeri (strain A1501) (Pseudomonas stutzeri): pyrB (A4VRI1)
- Sulfolobus acidocaldarius (strain ATCC 33909 / DSM 639 / JCM 8929 / NBRC 15157 / NCIMB 11770): pyrB (Q55338)
- Sulfurimonas denitrificans (strain ATCC 33889 / DSM 1251) (Thiomicrospira denitrificans (strain ATCC 33889 / DSM 1251)): pyrB (Q30TD9)
- Sulfurisphaera tokodaii (strain DSM 16993 / JCM 10545 / NBRC 100140 / 7) (Sulfolobus tokodaii): pyrB (Q970X2)
- Sulfurovum sp. (strain NBC37-1): pyrB (A6QC00)
- Symbiobacterium thermophilum (strain DSM 24528 / JCM 14929 / IAM 14863 / T): pyrB (Q67Q01)
- Synechococcus elongatus (strain ATCC 33912 / PCC 7942 / FACHB-805) (Anacystis nidulans R2): pyrB (Q31QG7)
- Synechococcus sp. (strain ATCC 27144 / PCC 6301 / SAUG 1402/1) (Anacystis nidulans): pyrB (Q5N3S1)
- Synechococcus sp. (strain CC9311): pyrB (Q0ID96)
- Synechococcus sp. (strain CC9605): pyrB (Q3AMW4)
- Synechococcus sp. (strain CC9902): pyrB (Q3AUM3)
- Synechococcus sp. (strain JA-2-3B'a(2-13)) (Cyanobacteria bacterium Yellowstone B-Prime): pyrB (Q2JKC1)
- Synechococcus sp. (strain JA-3-3Ab) (Cyanobacteria bacterium Yellowstone A-Prime): pyrB (Q2JTU8)
- Synechococcus sp. (strain RCC307): pyrB (A5GW48)
- Synechococcus sp. (strain WH7803): pyrB (A5GIK5)
- Synechocystis sp. (strain ATCC 27184 / PCC 6803 / Kazusa): pyrB (P74163)
- Syntrophobacter fumaroxidans (strain DSM 10017 / MPOB): pyrB (A0LK21)
- Syntrophomonas wolfei subsp. wolfei (strain DSM 2245B / Goettingen): pyrB (Q0AXG1)
- Syntrophotalea carbinolica (strain DSM 2380 / NBRC 103641 / GraBd1) (Pelobacter carbinolicus): pyrB (Q3A448)
- Syntrophus aciditrophicus (strain SB): pyrB (Q2LVI4)
- Thermobifida fusca (strain YX): pyrB (Q47R25)
- Thermococcus gammatolerans (strain DSM 15229 / JCM 11827 / EJ3): pyrB (C5A2H1)
- Thermococcus kodakarensis (strain ATCC BAA-918 / JCM 12380 / KOD1) (Pyrococcus kodakaraensis (strain KOD1)): pyrB (Q5JHM9)
- Thermococcus onnurineus (strain NA1): pyrB (B6YXW4)
- Thermofilum pendens (strain DSM 2475 / Hrk 5): pyrB (A1RZC5)
- Thermoplasma acidophilum (strain ATCC 25905 / DSM 1728 / JCM 9062 / NBRC 15155 / AMRC-C165): pyrB (Q9HKM2)
- Thermoplasma volcanium (strain ATCC 51530 / DSM 4299 / JCM 9571 / NBRC 15438 / GSS1): pyrB (Q97B29)
- Thermosynechococcus vestitus (strain NIES-2133 / IAM M-273 / BP-1): pyrB (Q8DIM4)
- Thermotoga maritima (strain ATCC 43589 / DSM 3109 / JCM 10099 / NBRC 100826 / MSB8): pyrBI (P96111)
- Thermus aquaticus: pyrB (P96079)
- Thermus thermophilus (strain ATCC 27634 / DSM 579 / HB8): pyrB (Q5SK66)
- Thermus thermophilus (strain ATCC BAA-163 / DSM 7039 / HB27): pyrB (Q72KU0)
- Thiobacillus denitrificans (strain ATCC 25259 / T1): pyrB (Q3SFS1)
- Tolumonas auensis (strain DSM 9187 / NBRC 110442 / TA 4): pyrB (C4LBX2)
- Treponema denticola (strain ATCC 35405 / DSM 14222 / CIP 103919 / JCM 8153 / KCTC 15104): pyrBI (Q04595)
- Trichlorobacter lovleyi (strain ATCC BAA-1151 / DSM 17278 / SZ) (Geobacter lovleyi): pyrB (B3E3I2)
- Trichodesmium erythraeum (strain IMS101): pyrB (Q10WL4)
- Trichormus variabilis (strain ATCC 29413 / PCC 7937) (Anabaena variabilis): pyrB (Q3MDY8)
- Variovorax paradoxus (strain S110): pyrB (C5CL68)
- Verminephrobacter eiseniae (strain EF01-2): pyrB (A1WI17)
- Vesicomyosocius okutanii subsp. Calyptogena okutanii (strain HA): pyrB (A5CXW7)
- Vibrio campbellii (strain ATCC BAA-1116): pyrB (A7MSE0)
- Vibrio cholerae serotype O1 (strain ATCC 39315 / El Tor Inaba N16961): pyrB (Q9KP66)
- Vibrio cholerae serotype O1 (strain ATCC 39541 / Classical Ogawa 395 / O395): pyrB (A5F5C9)
- Vibrio parahaemolyticus serotype O3:K6 (strain RIMD 2210633): pyrB (Q87LF8)
- Vibrio sp. (strain 2693): pyrB (P96174)
- Vibrio vulnificus (strain CMCP6): pyrB (Q8DCF6)
- Vibrio vulnificus (strain YJ016): pyrB (Q7MHF1)
- Wigglesworthia glossinidia brevipalpis: pyrB (Q8D293)
- Wolbachia pipientis subsp. Culex pipiens (strain wPip): pyrB (B3CLL6)
- Wolbachia pipientis wMel: pyrB (Q73GP1)
- Wolbachia sp. subsp. Brugia malayi (strain TRS): pyrB (Q5GSQ1)
- Wolbachia sp. subsp. Drosophila simulans (strain wRi): pyrB (C0R3U0)
- Wolinella succinogenes (strain ATCC 29543 / DSM 1740 / CCUG 13145 / JCM 31913 / LMG 7466 / NCTC 11488 / FDC 602W) (Vibrio succinogenes): pyrB (Q7M9Y9)
- Xanthobacter versatilis: pyrB (A7IMA0)
- Xanthomonas campestris pv. campestris (strain 8004): pyrB (Q4UWY7)
- Xanthomonas campestris pv. campestris (strain ATCC 33913 / DSM 3586 / NCPPB 528 / LMG 568 / P 25): pyrB (Q8P767)
- Xanthomonas campestris pv. campestris (strain B100): pyrB (B0RQN0)
- Xanthomonas citri pv. citri (strain 306): pyrB (Q8PII1)
- Xanthomonas euvesicatoria pv. vesicatoria (strain 85-10) (Xanthomonas campestris pv. vesicatoria): pyrB (Q3BR21)
- Xanthomonas oryzae pv. oryzae (strain KACC10331 / KXO85): pyrB (Q5H2Z0)
- Xanthomonas oryzae pv. oryzae (strain MAFF 311018): pyrB (Q2P5W1)
- Xylella fastidiosa (strain 9a5c): pyrB (Q9PBB8)
- Xylella fastidiosa (strain Temecula1 / ATCC 700964): pyrB (Q87C22)
- Yersinia enterocolitica serotype O:8 / biotype 1B (strain NCTC 13174 / 8081): pyrB (A1JRD5)
- Yersinia pestis: pyrB (Q8ZB39)
- Yersinia pestis (strain Pestoides F): pyrB (A4THG6)
- Yersinia pestis bv. Antiqua (strain Angola): pyrB (A9R1U2)
- Yersinia pestis bv. Antiqua (strain Antiqua): pyrB (Q1C1J5)
- Yersinia pestis bv. Antiqua (strain Nepal516): pyrB (Q1CDY3)
- Yersinia pseudotuberculosis serotype I (strain IP32953): pyrB (Q665I6)
- Yersinia pseudotuberculosis serotype IB (strain PB1/+): pyrB (B2K421)
- Yersinia pseudotuberculosis serotype O:1b (strain IP 31758): pyrB (A7FDV1)
- Yersinia pseudotuberculosis serotype O:3 (strain YPIII): pyrB (B1JKJ8)
- Zymomonas mobilis subsp. mobilis (strain ATCC 31821 / ZM4 / CP4): pyrB (Q5NPE5)
